# allophycocyanin alpha subunit
KEGG ortholog K02092
Symbol: apcA

## Pathways
  Photosynthesis - antenna proteins (map00196)
  Metabolic pathways (map01100)

## Functional classification
  KEGG Orthology (KO) > Brite Hierarchies > Protein families: metabolism > Photosynthesis proteins
  Photosynthesis proteins > Antenna proteins > Phycobilisome - Cyanobacteria, Red alga [OT] > Allophycocyanin (AP)

## Genes in model organisms
  Synechocystis sp. PCC 6803: apcA
